superpathway of scopolin and esculin biosynthesis

Organism: Arabidopsis thaliana
Source: AraCyc 15.0

Reaction steps:
[phenylpropanoid biosynthesis, initial reactions]
1. L-phenylalanine => trans-cinnamate + ammonium (EC 4.3.1.25, 4.3.1.24; PHENYLALANINE-AMMONIA-LYASE-RXN)
   enzyme: phenylalanine ammonia-lyase, encoded by PAL4 (AT3G10340.1); evidence: computational
   enzyme: phenylalanine ammonia-lyase, encoded by PAL3 (AT5G04230.2); evidence: computational, PMID 7888622
   enzyme: phenylalanine ammonia lyase, encoded by PAL1 (AT2G37040.1); cofactors: 3,5-dihydro-5-methylidene-4H-imidazol-4-one; evidence: experimental
   enzyme: phenylalanine ammonia-lyase, encoded by PAL2 (AT3G53260.1); evidence: author statement, computational, PMID 7888622
   enzyme: phenylalanine ammonia lyase, encoded by PAL2 (AT3G53260.1); evidence: computational
2. H+ + trans-cinnamate + oxygen + NADPH => H2O + NADP+ + 4-coumarate (EC 1.14.13.11; TRANS-CINNAMATE-4-MONOOXYGENASE-RXN)
   enzyme: cinnamate 4-hydroxylase, encoded by ATC4H (AT2G30490.1); located in endoplasmic reticulum; evidence: experimental, PMID 9085571. Note: The cDNA encoding cinnamate-4-hydroxylase (C4H - CYP73A5) was isolated from Arabidopsis thaliana, recombinant expressed in insect cells and its function demonstrated. It has been shown that Arabidopsis CYP73A5 is a single-copy gene and appears to be coordinatedly expressed with other genes coding for enzymes such as phenylalanin-ammonium-lyase (PAL) and cinnamoyl-ligases (4CL) [PMID 9085571].
3. 4-coumarate => (E)-2,4-dihydroxycinnamate (EC 1; RXN-14167)
   no enzyme is linked to this step in the database
4. (E)-2,4-dihydroxycinnamate => (Z)-2,4-dihydroxycinnamate (EC 5.2; RXN-14166)
   no enzyme is linked to this step in the database
5. (Z)-2,4-dihydroxycinnamate => umbelliferone (RXN-14168)
   no enzyme is linked to this step in the database
6. umbelliferone => esculetin (RXN-14165)
   no enzyme is linked to this step in the database
7. S-adenosyl-L-methionine + esculetin => scopoletin + S-adenosyl-L-homocysteine + H+ (EC 2.1.1; RXN-13473)
   no enzyme is linked to this step in the database
8. H+ + 4-coumarate + NADPH + oxygen => trans-caffeate + H2O + NADP+ (EC 1.14.14.96; RXN-1103)
   enzyme: coumarate 3-hydroxylase, encoded by REF8 (AT2G40890.1); located in endoplasmic reticulum; evidence: experimental, PMID 11967091, 0011967091
   follows step 2
9. S-adenosyl-L-methionine + trans-caffeate => H+ + ferulate + S-adenosyl-L-homocysteine (EC 2.1.1.68; RXN-1104)
   enzyme: trans-caffeate O-methyltransferase, encoded by AT4G26220.1; evidence: experimental, PMID 23416302
   enzyme: caffeate O-methyltransferase, encoded by OMT1 (AT5G54160.1); evidence: experimental, PMID 12777055
   enzyme: AT4G26220.1, encoded by AT4G26220.1; evidence: computational
   enzyme: caffeate O-methyltransferase, encoded by AT1G33030.1, AT1G51990.1; evidence: computational
   enzyme: AT5G54160.1, encoded by OMT1 (AT5G54160.1); evidence: computational
   enzyme: caffeate o-methyltransferase, encoded by OMT1 (AT5G54160.1); evidence: experimental, PMID 9349713, 10468559
10. ferulate + 2-oxoglutarate + oxygen => (E)-6'-hydroxyferulate + succinate + CO2 (RXN-14071)
   no enzyme is linked to this step in the database
11. (E)-6'-hydroxyferulate => (Z)-6'-hydroxyferulate (EC 5.2; RXN-14070)
   no enzyme is linked to this step in the database
12. (Z)-6'-hydroxyferulate => scopoletin (RXN-14072)
   no enzyme is linked to this step in the database
13. UDP-α-D-glucose + scopoletin => H+ + scopolin + UDP (EC 2.4.1.128; SCOPOLETIN-GLUCOSYLTRANSFERASE-RXN)
   enzyme: UDP-glucose:scopoletin O-β-D-glucosyltransferase, encoded by UGT71C1 (AT2G29750.1); evidence: computational
   enzyme: scopoletin glucosyltransferase, encoded by UGT71C3 (AT1G07260.1); evidence: computational
   follows step 7
14. esculetin + D-glucopyranose <=> esculin + H2O (EC 2.4.1; RXN-13470)
   enzyme: cichoriin transglucosylase (6-O-glucosyltransferase activity), encoded by AT3G09260.1; located in endoplasmic reticulum; evidence: computational
   enzyme: cichoriin transglucosylase (6-O-glucosyltransferase activity), encoded by AT5G48175.1, AT1G66280.1, AT1G66270.1; evidence: computational
   follows step 6

Genes (16): PAL4, PAL3, PAL1, PAL2, C4H, CYP98A3, AT4G26220, OMT1, AT1G33030, AT1G51990, UGT71C1, UGT71C3, PYK10, AT5G48175, BGLU22, BGLU21

Identifier: PWY-7186
Synonyms: post-harvest physiological deterioration hydroxycoumarin and hydrocycoumarin glucoside biosynthesis; PPD hydroxycoumarin and hydrocycoumarin glucoside biosynthesis
Pathway class: Coumarin Biosynthesis
Sub-pathways: phenylpropanoid biosynthesis, initial reactions

Summary:
General Background

In cassava, rapid post-harvest physiological deterioration (PPD) causes significant losses for farmers each year. Cassava is an important staple food crop in developing countries and serves as the second highest source of calories in sub-Saharan Africa. Unfortunately, around a quarter of the annual cassava crop can be lost due to PPD in Africa [PMID 21526968]. Therefore, efforts are underway to characterize the biochemical pathways that contribute to PPD. The formation of scopolin,scopoletin, esculin, and esculetin begins in cassava plants shortly after they are cut and there is strong evidence that scopoletin contributes to the deterioration of cassava tubers.

Scopoletin (7-hydroxy-6-methoxy coumarin) is a hydroxycoumarin. It is found in a number of plant species including Arabidopsis, cassava, sweet potato, sunflower, cotton and tobacco [PMID 19004461, 18547395]. Scopoletin is thought to be involved in plant defense responses. In tobacco, accumulation of scopoletin was shown to strongly correlate with tobacco mosaic virus-induced localized acquired resistance [PMID 12060240]. Scopoletin appears to have many pharmacological effects as well, such as antidepressant [PMID 20599906], anti-arthritic [PMID 21078410],and anti-gastro-esophageal inflammatory [PMID 21163341]. It may also help to ameliorate insulin resistance [PMID 20886413] treat of hypertriglyceridemia [PMID 17786283]. In addition, it was also shown to have antitermite activity [PMID 20563628].

About This Pathway

Despite the importance of this pathway for plant and human health, many details on the reactions and enzymes involved in scopolin and scopoletin biosynythesis remain unclear, and may differ between different species. The first reaction, presumably catalyzed by a phenylalanine ammonia lyase in cassava, is likely found in all species. However, the downstream reactions including hydroxylations, isomerizations, etc., are generally less-well characterized and likely less conserved. For instance, genetic and biochemical evidence in Arabidopsis support the conclusion that in this species scopoletin is derived from feruloyl-CoA, not ferulate [PMID 18547395], as shown in the scopoletin biosynthesis parthway. However, experiments carried out using isotopically labeled substrates did not reveal a CoA dependence for scopolin biosynthesis in cassava as depicted in this pathway [PMID 19004461].

At least three different biosynthetic routes for scopolin have been suggested [PMID 19004461] however, isotopic feeding experiments reveal that the dominant pathway for scopolin biosynthesis proceeds through ferulate. In contrast, esculetin and esculin are primarily made via 2'4'-dihydroxycinnamate. Only a small amount of esculetin is methylated to form scopoletin in Manihot esculenta [PMID 19004461].
